Gluconeogenesis in Bordetella pertussis (strain Tohama I / ATCC BAA-589 / NCTC 13251)

Class: Carbohydrate biosynthesis

Member: Fructose-1,6-bisphosphatase class 1, gene fbp (BP0868), UniProt Q7VZM9, EC 3.1.3.11
  beta-D-fructose 1,6-bisphosphate + H2O = beta-D-fructose 6-phosphate + phosphate [RHEA:11064]
  Cofactors: Mg(2+)
  Location: Cytoplasm
  Evidence for the pathway: by sequence model
Member: Glucose-6-phosphate isomerase, gene pgi (BP3142), UniProt Q7VUF4, EC 5.3.1.9
  alpha-D-glucose 6-phosphate = beta-D-fructose 6-phosphate [RHEA:11816]
  Location: Cytoplasm
  Function: Catalyzes the reversible isomerization of glucose-6-phosphate to fructose-6-phosphate.
  Evidence for the pathway: by sequence model
Member: Triosephosphate isomerase, gene tpiA (BP0801), UniProt Q7VZT5, EC 5.3.1.1
  D-glyceraldehyde 3-phosphate = dihydroxyacetone phosphate [RHEA:18585]
  Location: Cytoplasm
  Function: Involved in the gluconeogenesis. Catalyzes stereospecifically the conversion of dihydroxyacetone phosphate (DHAP) to D-glyceraldehyde-3-phosphate (G3P).
  Evidence for the pathway: by sequence model
